MNXR163328: Igg lc

Reaction: 424 GDP [side 1] + 213 diphosphate [side 1] + Igg lc [side 2] + ADP [side 1] + 213 AMP [side 1] + 425 phosphate [side 1] = 424 GTP [side 1] + 12 L-alanine [side 1] + 22 L-leucine [side 1] + 4 L-histidine [side 1] + 5 L-asparagine [side 1] + 11 L-proline [side 1] + 16 L-lysine [side 1] + 9 L-aspartate [side 1] + 21 L-threonine [side 1] + 15 L-valine [side 1] + 15 glycine [side 1] + 13 L-glutamine [side 1] + 214 ATP [side 1] + 8 L-isoleucine [side 1] + 37 L-serine [side 1] + 5 L-cysteine [side 1] + 2 L-methionine [side 1] + 6 L-arginine [side 1] + 10 L-glutamate [side 1] + 3 L-tryptophan [side 1] + 13 L-phenylalanine [side 1] + 10 L-tyrosine [side 1] + 425 H2O [side 1]
Not balanced or not checked. Transport between compartments.
Compounds:
- GDP (MNXM1103285; chebi:58189), C10H12N5O11P2, charge -3, SMILES NC1=NC2=C(N=CN2[C@@H]2O[C@H](COP(=O)([O-])OP(=O)([O-])[O-])[C@@H](O)[C@H]2O)C(=O)N1
- diphosphate (MNXM11; chebi:33019), HO7P2, charge -3, SMILES [H]OP(=O)([O-])OP(=O)([O-])[O-]
- Igg lc (MNXM164843; biggM:igg_lc)
- ADP (MNXM40333; chebi:456216), C10H12N5O10P2, charge -3, SMILES NC1=NC=NC2=C1N=CN2[C@@H]1O[C@H](COP(=O)([O-])OP(=O)([O-])[O-])[C@@H](O)[C@H]1O
- AMP (MNXM728294; chebi:456215), C10H12N5O7P, charge -2, SMILES NC1=NC=NC2=C1N=CN2[C@@H]1O[C@H](COP(=O)([O-])[O-])[C@@H](O)[C@H]1O
- phosphate (MNXM9; chebi:43474), HO4P, charge -2, SMILES [H]OP(=O)([O-])[O-]
- GTP (MNXM1103553; chebi:37565), C10H12N5O14P3, charge -4, SMILES NC1=NC2=C(N=CN2[C@@H]2O[C@H](COP(=O)([O-])OP(=O)([O-])OP(=O)([O-])[O-])[C@@H](O)[C@H]2O)C(=O)N1
- L-alanine (MNXM1105732; chebi:57972), C3H7NO2, charge 0, SMILES C[C@H]([NH3+])C(=O)[O-]
- L-leucine (MNXM1106761; chebi:57427), C6H13NO2, charge 0, SMILES CC(C)C[C@H]([NH3+])C(=O)[O-]
- L-histidine (MNXM1107769; chebi:57595), C6H9N3O2, charge 0, SMILES [NH3+][C@@H](CC1=CNC=N1)C(=O)[O-]
- L-asparagine (MNXM1107821; chebi:58048), C4H8N2O3, charge 0, SMILES NC(=O)C[C@H]([NH3+])C(=O)[O-]
- L-proline (MNXM114; chebi:60039), C5H9NO2, charge 0, SMILES O=C([O-])[C@@H]1CCC[NH2+]1
- L-lysine (MNXM1364268; chebi:32551), C6H15N2O2, charge 1, SMILES [NH3+]CCCC[C@H]([NH3+])C(=O)[O-]
- L-aspartate (MNXM1364497; chebi:29991), C4H6NO4, charge -1, SMILES [NH3+][C@@H](CC(=O)[O-])C(=O)[O-]
- L-threonine (MNXM142; chebi:57926), C4H9NO3, charge 0, SMILES C[C@@H](O)[C@H]([NH3+])C(=O)[O-]
- L-valine (MNXM199; chebi:57762), C5H11NO2, charge 0, SMILES CC(C)[C@H]([NH3+])C(=O)[O-]
- glycine (MNXM29; chebi:57305), C2H5NO2, charge 0, SMILES [NH3+]CC(=O)[O-]
- L-glutamine (MNXM37; chebi:58359), C5H10N2O3, charge 0, SMILES NC(=O)CC[C@H]([NH3+])C(=O)[O-]
- ATP (MNXM3; chebi:30616), C10H12N5O13P3, charge -4, SMILES NC1=NC=NC2=C1N=CN2[C@@H]1O[C@H](COP(=O)([O-])OP(=O)([O-])OP(=O)([O-])[O-])[C@@H](O)[C@H]1O
- L-isoleucine (MNXM728337; chebi:58045), C6H13NO2, charge 0, SMILES CC[C@H](C)[C@H]([NH3+])C(=O)[O-]
- L-serine (MNXM737787; chebi:33384), C3H7NO3, charge 0, SMILES [NH3+][C@@H](CO)C(=O)[O-]
- L-cysteine (MNXM738068; chebi:35235), C3H7NO2S, charge 0, SMILES [NH3+][C@@H](CS)C(=O)[O-]
- L-methionine (MNXM738804; chebi:57844), C5H11NO2S, charge 0, SMILES CSCC[C@H]([NH3+])C(=O)[O-]
- L-arginine (MNXM739527; chebi:32682), C6H15N4O2, charge 1, SMILES NC(=[NH2+])NCCC[C@H]([NH3+])C(=O)[O-]
- L-glutamate (MNXM741173; chebi:29985), C5H8NO4, charge -1, SMILES [NH3+][C@@H](CCC(=O)[O-])C(=O)[O-]
- L-tryptophan (MNXM741553; chebi:57912), C11H12N2O2, charge 0, SMILES [NH3+][C@@H](CC1=CNC2=C1C=CC=C2)C(=O)[O-]
- L-phenylalanine (MNXM741664; chebi:58095), C9H11NO2, charge 0, SMILES [NH3+][C@@H](CC1=CC=CC=C1)C(=O)[O-]
- L-tyrosine (MNXM76; chebi:58315), C9H11NO3, charge 0, SMILES [NH3+][C@@H](CC1=CC=C(O)C=C1)C(=O)[O-]
- H2O (WATER; mnx:WATER), H2O, charge 0, SMILES [H]O[H]

The same reaction in each source database:
- BiGG igg_lc_1 (Igg lc): ADP C10H12N5O10P2 [cytosol] + 213 AMP C10H12N5O7P [cytosol] + 424 GDP C10H12N5O11P2 [cytosol] + 425 H+ [cytosol] + 425 Phosphate [cytosol] + 213 Diphosphate [cytosol] + Igg lc[r] [endoplasmic reticulum] = 12 L-Alanine [cytosol] + 6 L-Arginine [cytosol] + 5 L-Asparagine [cytosol] + 9 L-Aspartate [cytosol] + 214 ATP C10H12N5O13P3 [cytosol] + 5 L-Cysteine [cytosol] + 13 L-Glutamine [cytosol] + 10 L-Glutamate [cytosol] + 15 Glycine [cytosol] + 424 GTP C10H12N5O14P3 [cytosol] + 425 H2O H2O [cytosol] + 4 L-Histidine [cytosol] + 8 L-Isoleucine [cytosol] + 22 L-Leucine [cytosol] + 16 L-Lysine [cytosol] + 2 L-Methionine [cytosol] + 13 L-Phenylalanine [cytosol] + 11 L-Proline [cytosol] + 37 L-Serine [cytosol] + 21 L-Threonine [cytosol] + 3 L-Tryptophan [cytosol] + 10 L-Tyrosine [cytosol] + 15 L-Valine [cytosol]
